Organism: Escherichia coli K-12 MG1655
Source: RegulonDB 14.5
Location: 2635884-2638652, reverse strand
Promoter sequences: the transcription start is the capital letter

Genes in order:
1. bamB (b2512): outer membrane protein assembly factor BamB
2. der (b2511): 50S ribosomal subunit stability factor

Transcription units:
- bamB, der, from promoter bamBp (sigma24), start -323 from bamB, sequence aaatacttatggtgcgctggcttctttggaacttgcgcagcaatttgttgacaaaaatgaActagagaaagctgccgccca. Weak evidence, PMID 16336047, 31964733.

Operon: bamB-der
